Pathway: urea degradation
Organism: Sulfurisphaera tokodaii (strain DSM 16993 / JCM 10545 / NBRC 100140 / 7) (Sulfolobus tokodaii)

Class: Nitrogen metabolism

Sub-pathway: CO(2) and NH(3) from urea (urease route)
Step 1 of 1: Urease subunit gamma/beta, gene ureAB (STK_10290), UniProt Q972V9, EC 3.5.1.5
  urea + 2 H2O + H(+) = hydrogencarbonate + 2 NH4(+) [RHEA:20557]
  Location: Cytoplasm
  Evidence for the pathway: by sequence model
Step 1 of 1: Urease subunit alpha, gene ureC (STK_10280), UniProt Q972W0, EC 3.5.1.5
  urea + 2 H2O + H(+) = hydrogencarbonate + 2 NH4(+) [RHEA:20557]
  Cofactors: Ni cation
  Location: Cytoplasm
  Evidence for the pathway: by sequence model
